Pathway figure: A piRNA pathway primed by individual transposons is linked to de novo DNA methylation in mice
Paper: A piRNA pathway primed by individual transposons is linked to de novo DNA methylation in mice. Alexei A. Aravin, et al. Mol Cell. ;31(6):785-799. PMC2730041, F7
Automatic matches of the figure's words to Drosophila melanogaster gene names (unchecked): aub, piwi, AGO3

Caption: The mouse (A) ping-pong cycle is reversed as compared to Drosophila (B). In Drosophila primary processing of long transcripts derived from piRNA clusters produces both sense and antisense piRNAs that enter a ping-pong cycle that involves AGO3 and AUB. AGO3 primarily binds sense secondary piRNAs and AUB binds primary antisense piRNAs. In mouse piRNA clusters are not the major source of primary piRNAs (). mRNAs of active transposable elements likely represent the substrate for primary processing resulting in sense piRNAs that preferentially associate with MILI. In prenatal testis both MILI and MIWI2 participate in the amplification cycle. MIWI2 is specifically enriched in secondary antisense piRNAs as compared to MILI. Antisense piRNAs guide DNA methylation of transposable elements sequences in the nucleus probably through recognition of nascent transposon transcripts. After birth, when MIWI2 is no longer expressed, MILI continues to operate the cycle alone. If DNA methylation of transposon sequences is impaired due to downstream mutations in methyltransferase proteins, overexpression of transposon transcripts boosts primary processing and increases the fraction of primary sense piRNAs.
